# APLN (apelin)

Organism: Homo sapiens
Source: CollecTRI2
Regulator class: other regulator or complex
Content: signed links from curated resources and from text mining of abstracts (ExTRI2); counts in brackets are statements of an increase or a decrease

Repressed targets (2):
- FGF2 (fibroblast growth factor 2): GOA; PMID 23263626
- FGFR1 (fibroblast growth factor receptor 1): GOA; PMID 23263626
